Organism: Homo sapiens
Category: Metabolite Pathway / Drug Action

## Summary
Mizolastine (mizollen) is a second-generation piperidine H1-antihistamine. H1-antihistamines interfere with the agonist action of histamine at the H1 receptor and are administered to attenuate inflammatory process in order to treat conditions such as allergic rhinitis, allergic conjunctivitis, and urticaria. Reducing the activity of the NF-κB immune response transcription factor through the phospholipase C and the phosphatidylinositol (PIP2) signalling pathways also decreases antigen presentation and the expression of pro-inflammatory cytokines, cell adhesion molecules, and chemotactic factors. Furthermore, lowering calcium ion concentration leads to increased mast cell stability which reduces further histamine release. First-generation antihistamines readily cross the blood-brain barrier and cause sedation and other adverse central nervous system (CNS) effects (e.g. nervousness and insomnia). Second-generation antihistamines are more selective for H1-receptors of the peripheral nervous system (PNS) and do not cross the blood-brain barrier. Consequently, these newer drugs elicit fewer adverse drug reactions.

## Reactions and transport
1. Transport: Calcium [Endoplasmic Reticulum] => Calcium [Cytoplasm]; transporter: Inositol 1,4,5-trisphosphate receptor type 1 (ITPR1)
2. Histamine H1 receptor (Homo sapiens)_Gαq (Homo sapiens)_Guanosine diphosphate_Gβγ (Homo sapiens) (HRH1, GNAQ, GNB1, GNG2) => Histamine_Histamine H1 receptor (Homo sapiens) (HRH1) + Guanosine triphosphate_Gαq (Homo sapiens) (GNAQ) + Gβγ (GNB1, GNG2); in Cell Membrane
3. Water + phosphatidylinositol 4,5-bisphosphate => 1,2-diacyl-sn-glycerol + Inositol 1,4,5-trisphosphate; catalyst: 1-phosphatidylinositol 4,5-bisphosphate phosphodiesterase beta-1 (PLCB1); in Cell Membrane

## Regulation
[Guanosine triphosphate:Gαq] activates (+) Phospholipase C, beta 1
Histamine activates (+) [Histamine H1 receptor:Gαq:Guanosine diphosphate:Gβγ]
1,2-Diacyl-sn-glycerol activates (+) protein kinase C beta
Inositol 1,4,5-trisphosphate activates (+) Inositol 1,4,5-trisphosphate receptor type 1 (ITPR1)
protein kinase C beta activates (+) Nuclear factor NF-kappa-B p105 subunit (NFKB1)
Calcium activates (+) protein kinase C beta
Mizolastine inhibits (-) [Histamine:Histamine H1 receptor]

## Linked pathways
Mast Cells Release Histamine via Histamine

## Proteins
Gβ (GNB1, P62873); Protein kinase C beta type (PRKCB, P05771); Inositol 1,4,5-trisphosphate receptor type 1 (ITPR1, Q14643); Guanine nucleotide-binding protein G(q) subunit alpha (GNAQ, P50148); 1-phosphatidylinositol 4,5-bisphosphate phosphodiesterase beta-1 (PLCB1, Q9NQ66); Gγ (GNG2, P59768); Nuclear factor NF-kappa-B p105 subunit (NFKB1, P19838); Histamine H1 receptor (HRH1, P35367)

## Metabolites
1,2-diacyl-sn-glycerol; Calcium; Guanosine diphosphate; Guanosine triphosphate; Histamine; Inositol 1,4,5-trisphosphate; Mizolastine; Water; phosphatidylinositol 4,5-bisphosphate

## References
PMID 22035879, PMID 7913608, PMID 2174351, PMID 18020585, PMID 11118617, PMID 10760467, PMID 9628581, PMID 27108799, PMID 3095147, PMID 16710414, PMID 10833460, PMID 17974005

Pathway: Mizolastine H1-Antihistamine Action (SMP0060230, PW061180)